Hexose metabolism in Toxoplasma gondii

Class: Carbohydrate metabolism

Member: Hexokinase, gene HXK, UniProt Q969A8, EC 2.7.1.1
  a D-hexose + ATP => a D-hexose 6-phosphate + ADP + H(+) [RHEA:22740]
  D-mannose + ATP => D-mannose 6-phosphate + ADP + H(+) [RHEA:11028]
  D-fructose + ATP => D-fructose 6-phosphate + ADP + H(+) [RHEA:16125]
  D-glucose + ATP => D-glucose 6-phosphate + ADP + H(+) [RHEA:17825]
  Evidence for the pathway: by similarity
